# Zur2 regulon

Organism: Roseiflexus sp. RS-1
Source: RegPrecise 3
Regulator type: Transcription factor
Regulation mode: repressor
Size: 6 genes in 5 operons
Method: comparative genomics reconstruction; positions are relative to the first gene's start codon

Regulated operons:
- Rcas_3893. Site: AAAATGGTAGTTGCTATCATTGA at -61 (score 5.8). Genes: Rcas_3893 (RoseRS_0845): hypothetical protein.
- fmdB-yciC2. Site: TAAGTGATAGCATATATCACACT at -3 (score 6). Genes: fmdB (RoseRS_3107): putative regulatory protein, FmdB family; yciC2 (RoseRS_3108): Putative metal chaperone, involved in Zn homeostasis, GTPase of COG0523 family.
- Rcas_3900. Site: CAAATGATAGACGAGATCATTTG at -159 (score 5.5). Genes: Rcas_3900 (RoseRS_0598): Zinc finger domain, similar to cold shock proteins.
- yciC. Site: GAACTGATATGATCTATCATTTG at -40 (score 5.9). Genes: yciC (RoseRS_3105): Putative metal chaperone, involved in Zn homeostasis, GTPase of COG0523 family.
- COG0701. Site: ACAATGATATTTACTATCATTTA at -33 (score 6.5). Genes: COG0701 (RoseRS_0592): predicted permease.

Biological process: Zinc homeostasis
Effector: Zinc ion, (Zn2+)
Regulator family: FUR
Regulator locus tag: RoseRS_0593
Regulog: Zur2 - Chloroflexia
